Reaction: 1,2-diacyl-3-O-(beta-D-glucopyranosyl-(1->6)-O-beta-D-glucopyranosyl)-sn-glycerol [side 1] = 1,2-diacyl-3-O-(beta-D-glucopyranosyl-(1->6)-O-beta-D-glucopyranosyl)-sn-glycerol [side 2]
Mass and charge balanced. Transport between compartments.
Compounds:
- 1,2-diacyl-3-O-(beta-D-glucopyranosyl-(1->6)-O-beta-D-glucopyranosyl)-sn-glycerol (MNXM1091754; biggM:3g12dgr_MRSA)

The same reaction in each source database:
- BiGG: 1,2-diacyl-3-O-(beta-D-glucopyranosyl-(1->6)-O-beta-D-glucopyranosyl)-sn-glycerol [w] = 1,2-diacyl-3-O-(beta-D-glucopyranosyl-(1->6)-O-beta-D-glucopyranosyl)-sn-glycerol [cytosol]

Names: Diglucosyl-diacylglycerol permease

Source identifiers: BiGG DGDCGTR
MetaNetX MNXR155748
